Aromatic amino acid biosynthetic pathway behaviour under different oxygen conditions
Quantitative metabolomics analysis of amino acid metabolism in recombinant Pichia pastoris under different oxygen availability conditions. Marc Carnicer, et al. Microb Cell Fact. 2012;11:83-83. PMC3538582, F5

Aromatic amino acid biosynthetic pathway behaviour under different oxygen conditions. The metabolite level bars in the graphs are the average and the standard error from at least 4 measurements. The control and the Fab-expressing strain are represented by black-grey and yellow bars respectively. Oxygenation conditions from normoxic to oxygen-limited conditions are represented as light to dark color scale. The mRNA data are indicated as m plus the specific reaction name. Each graph has its own scale.

Automatic matches of the figure's words to Homo sapiens gene names (unchecked): TYR, TRPC4, DUOXA1, TYRP1, PAEP
